heme oxygenase (staphylobilin-producing)
EC 1.14.99.48
Class: Oxidoreductases > Acting on paired donors, with incorporation or reduction of molecular oxygen > Miscellaneous
Systematic name: protoheme,hydrogen-donor:oxygen oxidoreductase (delta/beta-methene-oxidizing, hydroxylating)
Also called: haem oxygenase (ambiguous); heme oxygenase (decyclizing) (ambiguous); heme oxidase (ambiguous); haem oxidase (ambiguous); heme oxygenase (ambiguous); isdG (gene name); isdI (gene name)

[Reaction]
  (1) protoheme + 5 reduced acceptor + 4 O2 = beta-staphylobilin + Fe2+ + formaldehyde + 5 acceptor + 4 H2O
  (2) protoheme + 5 reduced acceptor + 4 O2 = delta-staphylobilin + Fe2+ + formaldehyde + 5 acceptor + 4 H2O

[Reactions in KEGG]
  Heme + 5 Reduced acceptor + 4 Oxygen <=> 5-Oxo-delta-bilirubin + Fe2+ + Formaldehyde + 5 Acceptor + 4 H2O (R10468)
  Heme + 5 Reduced acceptor + 4 Oxygen <=> 15-Oxo-beta-bilirubin + Fe2+ + Formaldehyde + 5 Acceptor + 4 H2O (R10510)

[Substrates]
  protoheme; reduced acceptor; O2

[Products]
  beta-staphylobilin; Fe2+; formaldehyde; acceptor; H2O; delta-staphylobilin

[Pathways]
  Porphyrin metabolism (map00860)
  Biosynthesis of secondary metabolites (map01110)

[Comment]
  This enzyme, which is found in some pathogenic bacteria, is involved in an iron acquisition system that catabolizes the host's hemoglobin. The two enzymes from the bacterium Staphylococcus aureus, encoded by the isdG and isdI genes, produce 67.5 % and 56.2 % delta-staphylobilin, respectively.

[Orthologs]
  heme oxygenase (staphylobilin-producing) (isdG, isdI, K07145)

[History]
  EC 1.14.99.48 created 2013

[References]
  Reniere ML et al. The IsdG-family of haem oxygenases degrades haem to a novel chromophore. Mol Microbiol 75:1529-38 (2010) PMID:20180905
  Matsui T et al. Heme degradation by Staphylococcus aureus IsdG and IsdI liberates formaldehyde rather than carbon monoxide. Biochemistry 52:3025-7 (2013) PMID:23600533
  Streit BR et al. Time-resolved Studies of IsdG Protein Identify Molecular Signposts along the Non-canonical Heme Oxygenase Pathway. J Biol Chem 291:862-71 (2016) PMID:26534961
